Possible associations of the renin-angiotensin system with SARS-CoV-2 infection and lung injury caused by SARS-CoV-2
Potential differential effects of renin-angiotensin system inhibitors on SARS-CoV-2 infection and lung injury in COVID-19. Masato Furuhashi, et al. Hypertens Res. 2020 May 20 :1-4. PMC7237878, F1

Possible associations of the renin-angiotensin system with SARS-CoV-2 infection and lung injury caused by SARS-CoV-2. Angiotensin-converting enzyme (ACE) converts angiotensin I (Ang I) to angiotensin II (Ang II). Ang II signaling leads to organ damage, such as lung injury, by promoting inflammation and fibrosis through the Ang II type 1 receptor (AT1R) and has opposing effects through the Ang II type 2 receptor (AT2R). Angiotensin-converting enzyme 2 (ACE2) converts Ang II to Ang-(1–7) and Ang I to Ang-(1–9). Ang-(1–7) signaling attenuates the effects of inflammation and fibrosis through the Mas receptor (Mas-R). It has been suggested that ACE2 is upregulated by some ACE inhibitors (ACEIs) and AT1R blockers (ARBs). ACE2 is also a receptor of severe acute respiratory syndrome coronavirus 2 (SARS-CoV-2). ACE2-binding SARS-CoV-2 is internalized by endocytosis into the cell, and membrane-anchored ACE2 on the cell surface is downregulated. Downregulation of ACE2 promotes organ damage through activation of the ACE/Ang II/AT1R pathway and deactivation of the ACE2/Ang-(1–7)/Mas-R pathway. Another mechanism of SARS-CoV-2 infection is transmembrane protease serine 2 (TMPRSS2)-mediated cleavage of SARS-CoV-2 accompanied by ACE2. ACE2 is also shed from the membrane by a disintegrin and metalloproteinase 17 (ADAM17), and the soluble form of ACE2 may intercept the virus from binding to membrane-anchored ACE2 in the cell plasma membrane. Possible increases in the expression and soluble form of ACE2 induced by RAS inhibitors would have beneficial effects of protection against lung injury and other organ damage but not infection with SARS-CoV-2

Text mining of the figure suggests these Homo sapiens genes: ACE2, ACE, AR, TMPRSS2, ADAM17
